Text mining of the figure suggests these Homo sapiens genes: IDH2, VHL, IDH1, ELOC, ELOB

Caption: The role of wild-type IDH1 in normal (quiescent) human cells and its functional link to TRiC/CCT. Under normoxic conditions, glucose is metabolized to pyruvate through glycolysis. Pyruvate enters mitochondria, where it is converted by pyruvate dehydrogenase (PDH) into acetyl-CoA, fueling the tricarboxylic acid cycle (Krebs Cycle) and oxidative phosphorylation for ATP production. In this context, cytosolic wild-type IDH1 catalyzes the NADP⁺-dependent oxidative decarboxylation of isocitrate to α-ketoglutarate (α-KG), generating NADPH, which is essential for redox balance and lipid biosynthesis. IDH1 thereby contributes to the citrate–isocitrate–α-KG shuttle, linking cytosolic and mitochondrial metabolism. Beyond IDH1 activity, α-KG can also be derived from glutamine and glutamate through glutaminolysis (dashed arrow shows a pathway that is less strongly activated); this α-KG feeds the mitochondrial TCA cycle, supporting energy production and anaplerosis. Cytosolic α-KG serves as a cofactor for α-KG–dependent dioxygenases, such as prolyl hydroxylases (PHDs), which under normoxia hydroxylate HIF-1α, promoting its recognition by the pVHL-Elongin B and C (EloB and EloC) complex and subsequent proteasomal degradation. TRiC/CCT may regulate the activity of PHD3 and may support the folding and stabilization of pVHL protein. Thus, IDH1 and its metabolic products (NADPH, α-KG) may indirectly influence TRiC/CCT-dependent proteostasis under normoxic conditions. Created in BioRender. Caruso Bavisotto, C. (2025) https://BioRender.com/eshcd2
Paper: The TRiC/CCT Complex at the Crossroads of Metabolism and Hypoxia in GBM: Implications for IDH-Dependent Therapeutic Targeting. Giusi Alberti, et al. Int J Mol Sci. 2026 Jan;27(1). PMC12785705, F1
Pathway figure: Wild-type IDH1 in normal (quiescent) human cells and its functional link to TRiC/CCT
